# KRTAP4-12
Organism: Homo sapiens
Identifier: Q9BQ66
Protein name: Keratin-associated protein 4-12

Regulation collected from pathway and interaction resources:
PDGFRB (Platelet-derived growth factor receptor beta) acts on KRTAP4-12 [HPRD, PhosphoPoint, SPIKE; PMID 16189514, 16713569]
Signalling regulators without a cited paper, each acts on KRTAP4-12: FES [PhosphoPoint]
Binding partners, no direction known: ADAMTSL4 [HPRD, SPIKE; PMID 16189514, 16713569]; ATG12 [HPRD, SPIKE; PMID 16189514, 16713569]; ATN1 [HPRD, SPIKE; PMID 16713569]; BAHD1 [HPRD, SPIKE; PMID 16189514, 16713569]; BEX2 [HPRD, SPIKE; PMID 16189514, 16713569]; CBX2 [HPRD, SPIKE; PMID 16189514, 16713569]; CCDC116 [HPRD, SPIKE; PMID 16189514, 17145710]; CCDC185 [HPRD, SPIKE; PMID 16189514]; CCNK [HPRD, SPIKE; PMID 16189514, 16713569]; CDC42EP1 [HPRD, SPIKE; PMID 16189514, 16713569]; CHCHD3 [HPRD, SPIKE; PMID 16189514, 16713569]; CHIC2 [HPRD, SPIKE; PMID 16189514, 16713569]; CNNM3 [HPRD, SPIKE; PMID 16189514, 16713569]; COL8A1 [HPRD, SPIKE; PMID 16189514, 16713569]; CRCT1 [HuRI, IntAct; PMID 25416956, 31515488, 32296183]; CREB5 [HuRI, IntAct; PMID 25416956, 32296183]; CRY1 [HPRD, SPIKE; PMID 16189514, 16713569]; DBF4B [HPRD, SPIKE; PMID 16189514, 17145710]; EIF4E2 [HPRD, SPIKE; PMID 16189514, 16713569]; ELOA2 [HPRD, SPIKE; PMID 16189514, 16713569]; FAM107A [HPRD, SPIKE; PMID 16189514, 17145710]; FAM76B [HPRD, SPIKE; PMID 16189514]; FBXL18 [HPRD, SPIKE; PMID 16189514, 16713569]; FBXW5 [HPRD, SPIKE; PMID 16189514, 16713569]; GLRX3 [HPRD, HuRI, IntAct, SPIKE; PMID 16189514, 25416956, 32296183, 16713569]; GPRIN2 [HPRD, SPIKE; PMID 16189514, 16713569]; GRAP2 [HPRD, SPIKE; PMID 16189514, 16713569]; HHEX [HPRD, SPIKE; PMID 16189514, 16713569]; HOXA1 [HPRD, HuRI, IntAct, SPIKE; PMID 16189514, 25416956, 32296183, 16713569]; HOXB9 [HPRD, SPIKE; PMID 16189514, 16713569]
Binding partners, no direction known: ILF3 [HPRD, SPIKE; PMID 16189514, 16713569]; KRTAP10-8 [HuRI, IntAct; PMID 25416956, 32296183]; KRTAP10-9 [HuRI, IntAct; PMID 25416956, 32296183]; KRTAP3-2 [HPRD, SPIKE; PMID 16189514, 16713569]; KRTAP5-6 [HuRI, IntAct; PMID 25416956, 32296183]; KRTAP5-9 [HuRI, IntAct; PMID 25416956, 32296183]; KRTAP9-2 [HuRI, IntAct; PMID 25416956, 32296183]; LCE1A [HuRI, IntAct; PMID 32296183]; LCE1B [HuRI, IntAct; PMID 25416956, 29892012, 32296183]; LCE1E [HuRI, IntAct; PMID 32296183]; LCE2C [HuRI, IntAct; PMID 32296183]; LCE2D [HuRI, IntAct; PMID 25416956, 32296183]; LCE3E [HuRI, IntAct; PMID 25416956, 32296183]; LCE4A [HuRI, IntAct; PMID 25416956, 32296183]; LCE5A [HuRI, IntAct; PMID 32296183]; LNX1 [HPRD, SPIKE; PMID 16189514, 16713569]; MAPKBP1 [HuRI, IntAct; PMID 25416956, 32296183]; MEOX2 [HPRD, HuRI, SPIKE; PMID 16189514, 16713569]; MRPL4 [HPRD, SPIKE; PMID 16189514, 16713569]; NPDC1 [HPRD, SPIKE; PMID 16189514, 16713569]; NUDT18 [HPRD, SPIKE; PMID 16189514, 17145710]; NUFIP2 [HuRI, IntAct; PMID 25416956, 32296183]; OTX1 [HPRD, HuRI, IntAct, SPIKE; PMID 16189514, 25416956, 32296183, 16713569]; PFKL [HPRD, SPIKE; PMID 16189514, 16713569]; PHLDA1 [HPRD, SPIKE; PMID 16189514, 16713569]; PLSCR1 [HPRD, SPIKE; PMID 16189514, 16713569]; PNKP [HPRD, SPIKE; PMID 16189514, 16713569]; PRR13 [HPRD, SPIKE; PMID 16189514, 17145710]; QPRT [HPRD, SPIKE; PMID 16189514, 16713569]; RERE [HPRD, SPIKE; PMID 16713569]
Binding partners, no direction known: RPS28 [HPRD, SPIKE; PMID 16189514, 16713569]; SLC25A10 [HPRD, SPIKE; PMID 16189514, 16713569]; SLC25A6 [HPRD, SPIKE; PMID 16189514, 16713569]; SMCP [HPRD, HuRI, IntAct, SPIKE; PMID 16189514, 25416956, 32296183, 16713569]; SPG7 [HPRD, SPIKE; PMID 16189514, 16713569]; SPRY2 [HPRD, IntAct, SPIKE; PMID 16189514, 25416956, 16713569]; TAP1 [HPRD, SPIKE; PMID 16189514, 16713569]; THAP10 [HPRD, SPIKE; PMID 16189514, 16713569]; THAP7 [HPRD, SPIKE; PMID 16189514, 16713569]; TOP3B [HPRD, SPIKE; PMID 16189514, 16713569]; ZBTB16 [HPRD, SPIKE; PMID 16189514, 16713569]; ZNF165 [HPRD, SPIKE; PMID 16189514, 16713569]; ZNF250 [HPRD, SPIKE; PMID 16189514, 16713569]; ZNF408 [HPRD, SPIKE; PMID 16189514, 16713569]; ZNF417 [HPRD, SPIKE; PMID 16189514, 16713569]; ZNF426 [HPRD, SPIKE; PMID 16189514, 16713569]; ZNF439 [HPRD, SPIKE; PMID 16189514, 16713569]; ZNF440 [HPRD, SPIKE; PMID 16189514, 16713569]; ZNF581 [HPRD, IntAct, SPIKE; PMID 16189514, 25416956, 16713569]; ZNF638 [HPRD, SPIKE; PMID 16189514, 16713569]; ZNF655 [HPRD, SPIKE; PMID 16189514, 16713569]; ZNF764 [HPRD, SPIKE; PMID 16189514, 17145710]

Intercellular roles and location: ecm, intracellular